Pelargonidin 3,7-di-O-beta-D-glucoside (cpd31141) in ModelSEED biochemistry

formula C27H30O15, charge 0, mass 595.1663; SMILES [O-]c1cc(O[C@@H]2O[C@H](CO)[C@@H](O)[C@H](O)[C@H]2O)cc2[o+]c(-c3ccc(O)cc3)c(O[C@@H]3O[C@H](CO)[C@@H](O)[C@H](O)[C@H]3O)cc12; InChIKey WPXSQNMAMZEQBN-ZOTFFYTFSA-N

KEGG C20495; MetaCyc CPD-15289

Formed in:
- Pelargonidin 3-glucoside + 1-O-Vanilloyl-beta-D-glucose => H+ + Vanillate + Pelargonidin 3,7-di-O-beta-D-glucoside (rxn40136)
- Pelargonidin 3-glucoside + 1-Feruloyl-D-glucose => H+ + Ferulate + Pelargonidin 3,7-di-O-beta-D-glucoside (rxn41384)